ZNF211 (zinc finger protein 211)
Signalling relations curated in SPIKE. Organism: Homo sapiens.

Interacts with: NDEL1 (Y2H) [PMID 17145710]